# C1b-C1c:*-X:C5a+C6a-C1y+C6a; C5a-C1y:*-*:C1b+C2b+O5a-C1c+C2x+O7x; C6a-C7x:O6a+*-*+O7x:C2b+O6a-C2x+O6a; O5a-O7x:*-C7x:C5a-C1y
KEGG reaction class RC01907 (atom-type changes at the reaction centre, the different atoms and the matched atoms)

[Substrate-product pairs]
2-Maleylacetate / 5-Fluoromuconolactone

[Reactions]
5-Fluoromuconolactone + H2O <=> 2-Maleylacetate + Hydrofluoric acid (R08120)

[Pathways]
Fluorobenzoate degradation (rn00364)
Microbial metabolism in diverse environments (rn01120)

[Orthologs]
carboxymethylenebutenolidase [EC:3.1.1.45] (K01061)
